Tinf2 (MGI:MGI:107246)
Organism: Mus musculus
Type: Gene Ontology causal activity model

Annotated activities:
- Tinf2 acts causally upstream of or within negative regulation of telomere maintenance [PMID 12676566]
- Tinf2 has protein binding; input Terf1 [PMID 12676566]
Other statements:
- Tinf2 (located in chromosome, telomeric region) [PMID 12676566]